Organism: Burkholderia ambifaria (strain ATCC BAA-244 / DSM 16087 / CCUG 44356 / LMG 19182 / AMMD) (Burkholderia cepacia (strain AMMD))

Sub-pathway: L-serine from 3-phospho-D-glycerate
Step 2 of 3: Phosphoserine aminotransferase, gene serC (Bamb_0918), UniProt Q0BH96, EC 2.6.1.52
  O-phospho-L-serine + 2-oxoglutarate = 3-phosphooxypyruvate + L-glutamate [RHEA:14329]
  4-(phosphooxy)-L-threonine + 2-oxoglutarate = (R)-3-hydroxy-2-oxo-4-phosphooxybutanoate + L-glutamate [RHEA:16573]
  Cofactors: pyridoxal 5'-phosphate
  Location: Cytoplasm
  Evidence for the pathway: by sequence model

Pathway: L-serine biosynthesis (amino-acid biosynthesis) in Burkholderia ambifaria (strain ATCC BAA-244 / DSM 16087 / CCUG 44356 / LMG 19182 / AMMD) (Burkholderia cepacia (strain AMMD)).
